Organisms with evidence: Cupriavidus necator H16
Source: MetaCyc
The source copy stores no step order; order and directions below are inferred from shared metabolites.

Reaction steps:
1. homotaurine + 2-oxoglutarate <=> 3-sulfopropanal + L-glutamate (EC 2.6.1.-)
   enzyme: homotaurine:2-oxoglutarate aminotransferase [Ralstonia eutropha], encoded by gabT (Q0K2K2); cofactors: pyridoxal 5'-phosphate
2. 3-sulfopropanal + NAD(P)+ + H2O => 3-sulfopropanoate + NAD(P)H + 2 H+
   enzyme: NAD(P)+-dependent 3-sulfopropanal dehydrogenase [Ralstonia eutropha], encoded by gabD1 (Q0K2K1); inhibited by succinate semialdehyde (competitive)

Genes (2): gabT, gabD1

The pathway described above is: homotaurine degradation

Identifier: PWY-6321
Pathway class: Sulfur Compound Metabolism
Expected taxonomic range: Bacteria
